ZDB-PUB-190306-18 ion binding
Organism: Danio rerio
Type: Gene Ontology causal activity model
Gene products: trap1

Activities:
1. calcium ion binding, enabled by trap1 [PMID 29991590]
   input: calcium(2+) [PMID 29991590]
   part of: ATP metabolic process [PMID 29991590]
2. magnesium ion binding, enabled by trap1 [PMID 29991590]
   input: magnesium(2+) [PMID 29991590]
   part of: ATP metabolic process [PMID 29991590]